Relations of Homo sapiens CELF1 in Comparative Toxicogenomics Database, through Pathway Commons
This database curates links between chemicals and genes. Its gene-to-gene pairs are inferred by rule, often only because both genes are linked to the same chemical, so the cited papers may not show a direct effect.

CELF1 has its expression controlled by FGF2 [PMID 37664457]; INS [PMID 28628672].
CELF1 has its state changed by OGA.
CELF1 is affected by 1-chloro-2,4-dinitrobenzene; 3',5'-cyclic UMP; 3-isobutyl-1-methyl-7H-xanthine [PMID 28628672]; Arsenic [PMID 25304211, 32525701]; CGP 52608 [PMID 28238834]; Vincristine [PMID 23649840]; acrolein [PMID 32699268]; aflatoxin B1 [PMID 27153756]; all-trans-retinoic acid [PMID 15498508]; alpha-pinene [PMID 32699268]; atrazine [PMID 22378314]; benzo[a]pyrene [PMID 27901495, 33278487]; benzo[a]pyrene diol epoxide I [PMID 19150397]; bisphenol A [PMID 31601247]; bisphenol F [PMID 28628672]; cisplatin [PMID 27594783]; cobalt dichloride [PMID 19320972]; copper(II) oxide [PMID 22077320]; copper(II) sulfate [PMID 19549813]; cyclosporin A [PMID 20106945, 21632981, 27989131]; dexamethasone [PMID 28628672]; doxorubicin [PMID 29803840]; entinostat [PMID 27188386]; enzyme inhibitor [PMID 23301498]; indometacin [PMID 28628672].
CELF1 is affected by ivermectin [PMID 32959892]; methylmercury chloride [PMID 28001369]; ozone [PMID 32699268]; paracetamol [PMID 21420995]; phenobarbital [PMID 19159669]; quercetin [PMID 21632981]; ribonucleotide; tamibarotene [PMID 15498508]; temozolomide [PMID 31758290]; tunicamycin [PMID 29453283]; valproic acid [PMID 19101580, 23179753, 25979313]; volatile organic compound [PMID 32699268].
CELF1 is in a complex with RORA.